Type: phenotype
Organism: Homo sapiens

Targets:
- [this phenotype] stabilizes messenger RNA (small molecule) by chemical modification (indirect). PMID 19224921

Regulator: mRNA_polyadenylation
Identifier: SIGNOR-PH200